MNXR180916: UDP-arabinose:O-glycan 1,2-beta-L-arabinosyltransferase (4hproara(aragalara)gal)

Reaction: UDP (MNXM1102128) + Hyp(4-b1)Ara[(2-b1)Ara(2-a1)Gal(2-b1)Ara](3-a1)Gal (MNXM148284) = UDP-beta-L-arabinopyranose (MNXM1108369) + Hyp(4-b1)Ara(2-b1)Ara[(2-a1)Gal](3-a1)Gal (MNXM148283)
Not balanced or not checked.
Compounds:
- UDP (MNXM1102128; chebi:58223), C9H11N2O12P2, charge -3, SMILES O=C1C=CN([C@@H]2O[C@H](COP(=O)([O-])OP(=O)([O-])[O-])[C@@H](O)[C@H]2O)C(=O)N1
- Hyp(4-b1)Ara[(2-b1)Ara(2-a1)Gal(2-b1)Ara](3-a1)Gal (MNXM148284; biggM:4hproara_aragalara_gal)
- UDP-beta-L-arabinopyranose (MNXM1108369; chebi:61457), C14H20N2O16P2, charge -2, SMILES O=C1C=CN([C@@H]2O[C@H](COP(=O)([O-])OP(=O)([O-])O[C@H]3OC[C@H](O)[C@H](O)[C@H]3O)[C@@H](O)[C@H]2O)C(=O)N1
- Hyp(4-b1)Ara(2-b1)Ara[(2-a1)Gal](3-a1)Gal (MNXM148283; biggM:4hproaraara_gal_gal)

The same reaction in each source database:
- ModelSEED rxn35335 (UDP-arabinose:O-glycan 1,2-beta-L-arabinosyltransferase (4hproara(aragalara)gal); R_B2ARAT2): UDP-L-arabinose + Hyp(4-b1)Ara(2-b1)Ara[(2-a1)Gal](3-a1)Gal = UDP + Hyp(4-b1)Ara[(2-b1)Ara(2-a1)Gal(2-b1)Ara](3-a1)Gal
